# MAP3K7
Type: protein
Organism: Homo sapiens
Identifier: O43318
Protein name: Mitogen-activated protein kinase kinase kinase 7

Targets:
MAP3K7 up-regulates the activity of MAP3K4 (indirect). PMID 9890973
MAP3K7 up-regulates the activity of NfKb-p65/p50 (complex) (indirect). PMID 9480845
MAP3K7 destabilizes NFKBIA (indirect). PMID 9480845
MAP3K7 up-regulates the activity of IKBKG by binding; target in IKK-complex. PMID 20038579
MAP3K7 up-regulates the activity of ATAT1 by phosphorylation at Ser237. PMID 29703898
MAP3K7 up-regulates the activity of IKBKB by phosphorylation at Ser177, Ser181; target in IKK-complex. PMID 19632174, PMID 11460167
MAP3K7 up-regulates the activity of IKK-complex (complex) by phosphorylation. PMID 21232017, PMID 21133840
MAP3K7 up-regulates IKK-complex (complex) by phosphorylation. PMID 11460167
MAP3K7 up-regulates the activity of MAP2K3 by phosphorylation. PMID 21902831, PMID 17299140
MAP3K7 up-regulates the activity of MAP2K4 by phosphorylation. PMID 9278437
MAP3K7 up-regulates the activity of MAP2K6 by phosphorylation. PMID 11460167, PMID 21902831
MAP3K7 up-regulates the activity of MAP2K7 by phosphorylation. PMID 21552290, PMID 17110930
MAP3K7 up-regulates the activity of MAP3K14 by phosphorylation. PMID 10094049
MAP3K7 up-regulates the activity of MAP3K7 by phosphorylation at Ser192, Thr178, Thr184, Thr187. PMID 10702308, PMID 20538596
MAP3K7 up-regulates NLK by phosphorylation. PMID 12482967
MAP3K7 up-regulates the activity of RAB1A by phosphorylation at Thr75. PMID 27482120
MAP3K7 up-regulates the activity of RAB8A by phosphorylation at Thr72. PMID 32227113
MAP3K7 up-regulates the activity of RASSF9 by phosphorylation at Ser284. PMID 33717835
MAP3K7 up-regulates the activity of RCAN1 by phosphorylation. PMID 19136967
MAP3K7 up-regulates the activity of RIPK3 by phosphorylation. PMID 24535827
MAP3K7 up-regulates the activity of SMAD1 by phosphorylation at Ser463, Ser465. PMID 19536134
MAP3K7 up-regulates the activity of STING1 by phosphorylation at Ser355. PMID 37832545
MAP3K7 up-regulates the activity of TAB1 by phosphorylation at Ser457, Ser453, Ser456, Ser452. PMID 22216226
MAP3K7 down-regulates HDAC7 by phosphorylation at Ser155. PMID 16980613
MAP3K7 down-regulates KSR1 by phosphorylation at Ser406. PMID 11741534
MAP3K7 down-regulates NFKBIB by phosphorylation. PMID 9480845
MAP3K7 destabilizes TNFAIP8L2 by phosphorylation at Ser3. PMID 32188758
MAP3K7 down-regulates the activity of YAP1 by phosphorylation at Ser127. PMID 30385786
MAP3K7 acts, with unknown effect, on PTPN3 by phosphorylation at Ser359. PMID 9341175
MAP3K7 increases the expression of NFKB1 by transcriptional regulation (indirect). PMID 9480845